Reaction: ubiquinol-9 (MNXM1094084) + 1,3,7-Trimethyluric acid (MNXM1368926) = ubiquinone-9 (MNXM1363635) + caffeine (MNXM680) + H2O (WATER)
Mass and charge balanced.
Compounds:
- ubiquinol-9 (MNXM1094084; chebi:84424), C54H84O4, charge 0, SMILES COC1=C(O)C(C)=C(C/C=C(\C)CC/C=C(\C)CC/C=C(\C)CC/C=C(\C)CC/C=C(\C)CC/C=C(\C)CC/C=C(\C)CC/C=C(\C)CCC=C(C)C)C(O)=C1OC
- 1,3,7-Trimethyluric acid (MNXM1368926; seedM:cpd15077), C8H10N4O3, charge 0, SMILES CN1C(=O)N(C)C(O)=C2C1=NC(=O)N2C
- ubiquinone-9 (MNXM1363635; chebi:18160), C54H82O4, charge 0, SMILES COC1=C(OC)C(=O)C(C/C=C(\C)CC/C=C(\C)CC/C=C(\C)CC/C=C(\C)CC/C=C(\C)CC/C=C(\C)CC/C=C(\C)CC/C=C(\C)CCC=C(C)C)=C(C)C1=O
- caffeine (MNXM680; chebi:27732), C8H10N4O2, charge 0, SMILES CN1C=NC2=C1C(=O)N(C)C(=O)N2C
- H2O (WATER; mnx:WATER), H2O, charge 0, SMILES [H]O[H]

The same reaction in each source database:
- ModelSEED: H2O + Ubiquinone-9 + Caffeine = 1,3,7-Trimethyluric acid + ubiquinol(9)

Names: caffeine:ubiquinone oxidoreductase; RXN-11523.c.metaexp.CPD-9957_UBIQUINONE-9; caffeine dehydrogenase
EC numbers: 1.17.5.2 (caffeine dehydrogenase)
Source identifiers: ModelSEED rxn37083
MetaNetX MNXR182171
